A compound

Properties
- Formula: C6H12O
- Exact mass: 100.0888
- Mol weight: 100.16

Reactions
- Cyclohexanone + NADH + H+ <=> this compound + NAD+ (R02229, EC 1.1.1.163, 1.1.1.245)
- Cyclohexane + Oxygen + NADH + H+ <=> this compound + NAD+ + H2O (R06945, EC 1.14.15.3, 1.14.13.-)

Pathways
- Caprolactam degradation (map00930)
- Microbial metabolism in diverse environments (map01120)
- Degradation of aromatic compounds (map01220)

Name of this compound: Cyclohexanol
KEGG compound C00854
Also called: Hexalin; Hexahydrophenol; Cyclohexan-1-ol

Cross-references
- CAS: 108-93-0
- PubChem: 4111
- ChEBI: 18099
- PDB-CCD: CXL[PDBj]
- J-GLOBAL: J2.871A
